A biochemical reaction

Equation
3-Phospho-D-glyceroyl phosphate + H2O <=> 3-Phospho-D-glycerate + Orthophosphate

Compounds
* H2O (C00001, H2O)
* Orthophosphate (C00009, H3PO4)
* 3-Phospho-D-glycerate (C00197, C3H7O7P)
* 3-Phospho-D-glyceroyl phosphate (C00236, C3H8O10P2)

Substrate-product pairs
* 3-Phospho-D-glycerate / 3-Phospho-D-glyceroyl phosphate (RC00043)

This reaction is 3-phospho-D-glyceroyl phosphate phosphohydrolase.
KEGG reaction R01515

Enzymes
* acylphosphatase (EC 3.6.1.7)

Orthologs
* acylphosphatase (acyP, K01512): human ACYP1, ACYP2; Arabidopsis AT5G03370; E. coli yccX
